DLGAP2: pathway-derived functional interactions
Reactome functional interaction network. Organism: Homo sapiens.

DLGAP2 is functionally linked, without direction, to [same complex, shared input] DBNL, DLG2, DLG3, DLG4, GRM1, GRM5, HOMER1, HOMER2, HOMER3, NLGN1, NLGN2, NLGN3, NLGN4X, NLGN4Y, NRXN1, NRXN2, NRXN3, SHANK1, SHANK2, SHANK3.